Propylene Glycol
Danio rerio, Comparative Toxicogenomics Database, MeSH D019946

Propylene Glycol results in decreased expression of mRNA:
- angpt1, kdrl, tek, vegfaa (PMID 29432853)

Propylene Glycol results in increased expression of mRNA:
- adh5 (PMID 29432853)

Effects on cell and tissue processes:
- Propylene Glycol results in increased swimming behavior (PMID 29432853)
